Curated chemical-gene interactions, Comparative Toxicogenomics Database
Organism: Oncorhynchus mykiss

The compound results in increased activity of protein:
- CYP1A (PMID 15388268)

Interactions in context:
- the compound inhibits the reaction [Tetrachlorodibenzodioxin binds to AHR2A protein] (PMID 12223220)
- the compound inhibits the reaction [Tetrachlorodibenzodioxin binds to AHR2B protein] (PMID 12223220)

Compound: benzo(b)fluoranthene (MeSH C006703)
